Relations of Homo sapiens C2CD6 in Comparative Toxicogenomics Database, through Pathway Commons
Pathway Commons computed the links between genes from records about chemicals. Many just mean that two genes share a chemical or a treatment in the cited papers.

C2CD6 has its expression controlled by PPARA [PMID 19710929].
C2CD6 is affected by 17beta-estradiol [PMID 31614463]; aristolochic acid A [PMID 33212167]; benzo[a]pyrene [PMID 27901495]; permethrin [PMID 37047231]; pirinixic acid [PMID 19710929].